MNXR192497: reaction in the MetaNetX namespace

Reaction: UDP-4-acetamido-4,6-dideoxy-alpha-L-galactose + (E)-4-(2-isocyanovinyl)phenol = UDP + N-[(2S,3S,4R,5S,6R)-4,5-dihydroxy-6-{4-[(E)-2-isocyanoethenyl]phenoxy}-2-methyloxan-3-yl]acetamide + H(+)
Mass and charge balanced.
Compounds:
- UDP-4-acetamido-4,6-dideoxy-alpha-L-galactose (MNXM1100609; metacycM:CPD-20821), C17H25N3O16P2, charge -2, SMILES CC(=O)N[C@H]1[C@@H](O)[C@H](O)[C@H](OP(=O)([O-])OP(=O)([O-])OC[C@H]2O[C@@H](N3C=CC(=O)NC3=O)[C@H](O)[C@@H]2O)O[C@H]1C
- (E)-4-(2-isocyanovinyl)phenol (MNXM1108586; seedM:cpd33062), C9H8NO, charge 1, SMILES C#[N+]/C=C/C1=CC=C(O)C=C1
- UDP (MNXM1102128; chebi:58223), C9H11N2O12P2, charge -3, SMILES O=C1C=CN([C@@H]2O[C@H](COP(=O)([O-])OP(=O)([O-])[O-])[C@@H](O)[C@H]2O)C(=O)N1
- N-[(2S,3S,4R,5S,6R)-4,5-dihydroxy-6-{4-[(E)-2-isocyanoethenyl]phenoxy}-2-methyloxan-3-yl]acetamide (MNXM1108588; seedM:cpd34069), C17H21N2O5, charge 1, SMILES C#[N+]/C=C/C1=CC=C(O[C@H]2O[C@@H](C)[C@@H](NC(C)=O)[C@@H](O)[C@@H]2O)C=C1
- H(+) (MNXM1; mnx:PROTON), H, charge 1, SMILES [H+]

The same reaction in each source database:
- ModelSEED rxn41632: (E)-4-(2-isocyanovinyl)phenol + UDP-4-acetamido-4,6-dideoxy-alpha-L-galactose = UDP + N-[(2S,3S,4R,5S,6R)-4,5-dihydroxy-6-{4-[(E)-2-isocyanoethenyl]phenoxy}-2-methyloxan-3-yl]acetamide
